Organism: Pseudoalteromonas atlantica (strain T6c / ATCC BAA-1087)

Member: Phosphate acyltransferase, gene plsX (Patl_2125), UniProt Q15TZ5, EC 2.3.1.274
  a fatty acyl-[ACP] + phosphate = an acyl phosphate + holo-[ACP] [RHEA:42292]
  Location: Cytoplasm
  Evidence for the pathway: by sequence model
Member: Glycerol-3-phosphate acyltransferase, gene plsY (Patl_1043), UniProt Q15X19, EC 2.3.1.275
  an acyl phosphate + sn-glycerol 3-phosphate = a 1-acyl-sn-glycero-3-phosphate + phosphate [RHEA:34075]
  Location: Cell inner membrane; Multi-pass membrane protein
  Evidence for the pathway: by sequence model

Pathway: phospholipid metabolism (lipid metabolism) in Pseudoalteromonas atlantica (strain T6c / ATCC BAA-1087).
